CpG ODN 2395
Homo sapiens, Comparative Toxicogenomics Database, MeSH C527702

CpG ODN 2395 results in increased secretion of protein:
- CXCL10, IL4, IL6, TGFB1, TNF (PMID 34740670)

Interactions in context:
- [Cannabidiol co-treated with CpG ODN 2395] results in decreased secretion of IL1B protein (PMID 34740670)
- Cannabidiol inhibits the reaction [CpG ODN 2395 results in increased secretion of IL6 protein] (PMID 34740670)
- Cannabidiol inhibits the reaction [CpG ODN 2395 results in increased secretion of TGFB1 protein] (PMID 34740670)
- Chloroquine inhibits the reaction [CpG ODN 2395 results in increased activity of TLR9 protein] (PMID 21398612)
- CpG ODN 2395 binds to and results in increased activity of TLR9 protein (PMID 21398612)
